Sphingolipid metabolism (KEGG pathway)

54 reactions in ModelSEED biochemistry, ordered through shared intermediates.

1. L-Serine + H+ + Palmitoyl-CoA <=> CoA + CO2 + 3-Dehydrosphinganine
  Palmitoyl-CoA:L-serine C-palmitoyltransferase (decarboxylating), rxn00948; EC 2.3.1.50
2. NADP + Sphinganine <=> NADPH + H+ + 3-Dehydrosphinganine
  Sphinganine:NADP+ 3-oxidoreductase, rxn02134; EC 1.1.1.102; dG'0 6.2 +/- 0.3 kcal/mol (eQuilibrator)
3. ATP + Ceramide <=> ADP + H+ + Ceramide phosphate
  ATP:ceramide 1-phosphotransferase, rxn01087; EC 2.7.1.138
4. H2O + Ceramide phosphate <=> Phosphate + Ceramide
  3-sn-phosphatidate phosphohydrolase, rxn04378; EC 3.1.3.-, 3.1.3.4
5. UDP-glucose + Ceramide <=> UDP + H+ + Glucocerebroside
  UDP-glucose:N-acylsphingosine D-glucosyltransferase, rxn01088; EC 2.4.1.80
6. H2O + Glucocerebroside <=> D-Glucose + Ceramide
  D-Glucosyl-N-acylsphingosine glucohydrolase, rxn01089; EC 3.2.1.45, 3.2.1.62
7. UDP-galactose + Ceramide <=> UDP + H+ + Cerebroside
  UDP-galactose:N-acylsphingosine D-galactosyltransferase, rxn01090; EC 2.4.1.47
8. H2O + Cerebroside <=> Galactose + Ceramide
  D-galactosyl-N-acylsphingosine galactohydrolase, rxn01091; EC 3.2.1.46, 3.2.1.62
9. Ceramide + CDPethanolamine <=> CMP + H+ + Ceramide phosphoethanolamine
  CDP-ethanolamine:N-acylsphingosine ethanolaminephosphotransferase, rxn01092; EC 2.7.8.-
10. Ceramide + CDPcholine <=> CMP + H+ + Sphingomyelin
  CDP-choline:N-acylsphingosine cholinephosphotransferase, rxn01381; EC 2.7.8.3
11. H2O + Sphingomyelin <=> H+ + Ceramide + Phosphocholine
  Sphingomyelin cholinephosphohydrolase, rxn01844; EC 3.1.4.12
12. Ceramide + CMPciliatine <=> CMP + H+ + Ceramide ciliatine
  R04921, rxn03369; EC 2.7.8.-
13. ATP + Sphingoid <=> ADP + H+ + Sphingosine 1-phosphate
  ATP:sphingosine 1-phosphotransferase, rxn01411; EC 2.7.1.91; dG'0 -1.9 +/- 0.4 kcal/mol (eQuilibrator)
14. H2O + Sphingosine 1-phosphate => Phosphate + Sphingoid
  3-sn-phosphatidate phosphohydrolase, rxn04377; EC 3.1.3.-, 3.1.3.4; dG'0 -4.4 +/- 0.3 kcal/mol (eQuilibrator)
15. UDP-galactose + Sphingoid <=> UDP + H+ + Psychosine
  UDP-galactose:sphingosine 1-beta-galactosyltransferase, rxn01413; EC 2.4.1.23; dG'0 -2.4 +/- 0.6 kcal/mol (eQuilibrator)
16. CDPcholine + Sphingoid <=> CMP + H+ + Sphingosyl-phosphocholine
  CDP-choline:sphingosine cholinephosphotransferase, rxn01414; EC 2.7.8.10
17. Sphingosyl-phosphocholine + Acyl-CoA <=> CoA + H+ + Sphingomyelin
  Acyl-CoA:sphingosine N-acyltransferase, rxn06178; EC 2.3.1.24
18. H2O + Sphingomyelin <=> H+ + Choline + Ceramide phosphate
  Sphingomyelin ceramide-phosphohydrolase, rxn01845; EC 3.1.4.41
19. Sphinganine 1-phosphate <=> Phosphoethanolamine + Hexadecanal
  Sphinganine-1-phosphate pamlmitaldehyde-lyase, rxn01783; EC 4.1.2.27; dG'0 1.1 +/- 0.4 kcal/mol (eQuilibrator)
20. Phosphoethanolamine + Hexadecenal <=> Sphingosine 1-phosphate
  sphingosine-1-phosphate palmitaldehyde-lyase (phosphoethanolamine-forming), rxn03458; EC 4.1.2.-, 4.1.2.27
21. Sphingosine 1-phosphate <=> Phosphoethanolamine + 2-trans-Hexadecenal
  sphingosine-1-phosphate palmitaldehyde-lyase, rxn31869; EC 4.1.2.27; dG'0 1.1 +/- 0.4 kcal/mol (eQuilibrator)
22. ATP + Sphinganine <=> ADP + H+ + Sphinganine 1-phosphate
  ATP:sphinganine 1-phosphotransferase, rxn02133; EC 2.7.1.91; dG'0 -1.9 +/- 0.4 kcal/mol (eQuilibrator)
23. H2O + Sphinganine 1-phosphate => Phosphate + Sphinganine
  3-sn-phosphatidate phosphohydrolase, rxn04376; EC 3.1.3.-, 3.1.3.4; dG'0 -4.4 +/- 0.3 kcal/mol (eQuilibrator)
24. NADPH + O2 + H+ + Sphinganine => H2O + NADP + Phytosphingosine
  Sphinganine, NADPH: oxygen oxidoreductase (4-hydroxylating), rxn04381; EC 1.14.-.-, 1.14.13.169
25. Phytosphingosine + C26-CoA <=> CoA + H+ + Ceramide II
  acyl-CoA: phytosphingosine N-acyltransferase, rxn07110; EC 2.3.1.24
26. H2O + H+ + Ceramide II <=> Carboxylic acid + Phytosphingosine
  Phytoceramide amidohydrolase, rxn04383; EC 3.5.1.23
27. UDP-galactose + Glucocerebroside <=> UDP + H+ + LacCer
  UDP-galactose:beta-D-glucosyl-(1<->1)-ceramide beta-1,4-galactosyltransferase, rxn02408; EC 2.4.1.274
28. H2O + LacCer <=> beta D-Galactose + Glucocerebroside
  R06099, rxn02409; EC 3.2.1.23
29. H2O + Glucocerebroside <=> Ceramide + beta-D-Glucose
  D-Glucosyl-N-acylsphingosine glucohydrolase, rxn15217; EC 3.2.1.45
30. Ceramide + Lecithin <=> Sphingomyelin + 1,2-Diacyl-sn-glycerol
  ceramide:phosphatidylcholine cholinephosphotransferase, rxn14381; EC 2.7.8.27
31. H2O + Cerebroside <=> Ceramide + beta D-Galactose
  D-galactosyl-N-acylsphingosine galactohydrolase, rxn02582; EC 3.2.1.46
32. H2O + H+ + Ceramide <=> Sphingoid + Fatty acid
  N-Acylsphingosine amidohydrolase, rxn15216; EC 3.5.1.23
33. Sphingoid + Acyl-CoA <=> CoA + H+ + Ceramide
  acyl-CoA:sphingosine N-acyltransferase, rxn06012; EC 2.3.1.24
34. Ceramide + Lecithin <=> Sphingomyelin + 1,2-Diacyl-sn-glycerol
  ceramide:phosphatidylcholine cholinephosphotransferase, rxn39927
35. UDP-galactose + Cerebroside <=> UDP + H+ + Digalactosylceramide
  R04016, rxn02820; EC 2.4.1.-
36. 3-phosphoadenylylsulfate + Digalactosylceramide <=> Adenosine 3-5-bisphosphate + H+ + Digalactosylceramidesulfate
  3'-Phosphoadenylylsulfate:digalactosylceramide 3'-sulfotransferase, rxn06854; EC 2.8.2.11
37. Neu5Ac + Cerebroside <=> H2O + GM4
  Acylneuraminyl hydrolase, rxn02821; EC 3.2.1.18
38. H2O + H+ + Dihydroceramide <=> Carboxylic acid + Sphinganine
  N-acylsphingosine amidohydrolase, rxn04375; EC 3.5.1.23
39. Sphinganine + Acyl-CoA <=> CoA + H+ + Dihydroceramide
  acyl-CoA:sphingosine N-acyltransferase, rxn07108; EC 2.3.1.24
40. NADPH + O2 + H+ + Dihydroceramide <=> H2O + NADP + Ceramide II
  Dihydroceramide, NADPH: oxygen oxidoreductase (4-hydroxylating), rxn04382
41. H2O + H+ + Ceramide II <=> Phytosphingosine + Fatty acid
  Phytoceramide amidohydrolase, rxn39730
42. 3-phosphoadenylylsulfate + Cerebroside <=> Adenosine 3-5-bisphosphate + H+ + Sulfatide
  3'-Phosphoadenylylsulfate:galactosylceramide 3'-sulfotransferase, rxn06558; EC 2.8.2.11
43. H2O + Sulfatide <=> Sulfate + H+ + Cerebroside
  Sulfatide sulfohydrolase, rxn06798; EC 3.1.6.1, 3.1.6.8
44. H2O + Cerebroside <=> Ceramide + alpha-D-Galactose
  D-galactosyl-N-acylsphingosine galactohydrolase, rxn15414; EC 3.2.1.46
45. O2 + Dihydroceramide + AH2 <=> 2 H2O + Ceramide + A
  R06519, rxn07109; EC 1.14.-.-
46. H2O + LacCer <=> Galactose + Glucocerebroside
  beta-D-Galactosyl-1,4-beta-D-glucosylceramide galactohydrolase, rxn11567; EC 3.2.1.23
47. H2O + Glucocerebroside <=> Ceramide + alpha-D-Glucose
  D-Glucosyl-N-acylsphingosine glucohydrolase, rxn15218; EC 3.2.1.45
48. H2O + Digalactosylceramide <=> Galactose + Cerebroside
  Digalactosylceramide galactohydrolase, rxn11587; EC 3.2.1.22
49. Cerebroside + N-Acetyl-alpha-neuraminate <=> H2O + GM4
  R06147, rxn15442; EC 3.2.1.18
50. H2O + LacCer <=> alpha-D-Galactose + Glucocerebroside
  R06099, rxn15402; EC 3.2.1.23
51. Cerebroside + N-Acetyl-beta-neuraminate <=> H2O + GM4
  R06147, rxn15443; EC 3.2.1.18
52. H2O + Digalactosylceramide <=> beta D-Galactose + Cerebroside
  Digalactosylceramide galactohydrolase, rxn15444; EC 3.2.1.22
53. H2O + Digalactosylceramide <=> alpha-D-Galactose + Cerebroside
  Digalactosylceramide galactohydrolase, rxn15445; EC 3.2.1.22
54. H2O + H+ + Dihydroceramide <=> Sphinganine + Fatty acid
  N-acylsphingosine amidohydrolase, rxn39729